L-Valine <=> (S)-Methylmalonate semialdehyde
KEGG reaction R01438

Equation
L-Valine <=> (S)-Methylmalonate semialdehyde

Pathways
  Propanoate metabolism

Comment
  multi-step reaction
  (see R01214+R01701+R02662+R02661+R04224+R05064+R05066)
  see map00280: Valine, leucine and isoleucine degradation
